Organism: Listeria welshimeri serovar 6b (strain ATCC 35897 / DSM 20650 / CCUG 15529 / CIP 8149 / NCTC 11857 / SLCC 5334 / V8)

Sub-pathway: L-isoleucine from 2-oxobutanoate
Step 2 of 4: Ketol-acid reductoisomerase (NADP(+)), gene ilvC (lwe2005), UniProt A0AK91, EC 1.1.1.86
  (2R)-2,3-dihydroxy-3-methylbutanoate + NADP(+) = (2S)-2-acetolactate + NADPH + H(+) [RHEA:22068]
  (2R,3R)-2,3-dihydroxy-3-methylpentanoate + NADP(+) = (S)-2-ethyl-2-hydroxy-3-oxobutanoate + NADPH + H(+) [RHEA:13493]
  Cofactors: Mg(2+)
  Evidence for the pathway: by sequence model
Step 3 of 4: Dihydroxy-acid dehydratase, gene ilvD (lwe2002), UniProt A0AK88, EC 4.2.1.9
  (2R)-2,3-dihydroxy-3-methylbutanoate => 3-methyl-2-oxobutanoate + H2O [RHEA:24809]
  (2R,3R)-2,3-dihydroxy-3-methylpentanoate => (S)-3-methyl-2-oxopentanoate + H2O [RHEA:27694]
  Cofactors: [2Fe-2S] cluster, Mg(2+)
  Evidence for the pathway: by sequence model

Pathway: L-isoleucine biosynthesis (amino-acid biosynthesis) in Listeria welshimeri serovar 6b (strain ATCC 35897 / DSM 20650 / CCUG 15529 / CIP 8149 / NCTC 11857 / SLCC 5334 / V8).
